EC 3.5.1.3: omega-amidase (BRENDA) (part 2 of 2)
Reaction: a monoamide of a dicarboxylate + H2O = a dicarboxylate + NH3

Cooper, A.J.L.; Meister, A. The glutamine transaminase-omega-amidase pathway (1977), CRC Crit. Rev. Biochem., 4, 281-303.
Organisms: Canis lupus familiaris, Enterococcus faecalis, Escherichia coli, Mus musculus, Saccharomyces cerevisiae, Embryophyta, Homo sapiens, Lactuca sativa, Rattus norvegicus, Spinacia oleracea
Protein: higher plants [Embryophyta]; human [Homo sapiens]; lettuce [Lactuca sativa]; contains isozymic forms, mitochondrial and cytosolic, of omega-amidase; liver, contains isozymic forms, mitochondrial and cytosolic, of omega-amidase [Rattus norvegicus]; spinach [Spinacia oleracea]
Reaction and mechanism: a monoamide of a dicarboxylate + H2O = a dicarboxylate + NH3 (mechanism) [Rattus norvegicus]
Natural substrates and products: 2-oxoglutaramate + H2O -> 2-oxoglutarate + NH3 (alpha-ketoglutaramate) [Mus musculus, Homo sapiens, Rattus norvegicus, Saccharomyces cerevisiae, Embryophyta]; enzyme of glutamine-transaminase-omega-amidase pathway, role in degradation of glutamine [Homo sapiens, Rattus norvegicus]; second enzyme of the enzyme system capable of converting glutamine to ammonia and capable of generating relatively large amounts of ammonia from glutamine, the glutaminase II pathway, glutamine transaminase, EC 2.6.1.15 plus omega-amidase, EC 3.5.1.3 pathway [Mus musculus, Homo sapiens, Rattus norvegicus]; glutamine-transaminase-omega-amidase pathway, metabolic role: utilization of glutamine, formation of ammonia, ammoniagenesis, and utilization of certain alpha-keto acids for synthesis of corresponding amino acids [Rattus norvegicus]
Substrates and products: 2-oxoglutaramate + H2O -> 2-oxoglutarate + NH3 (sole substrate is the open-chain form of alpha-ketoglutaramate, not the cyclic form) [Rattus norvegicus]; 2-oxoglutaramate + H2O -> 2-oxoglutarate + NH3 (alpha-ketoglutaramate) [Escherichia coli, Spinacia oleracea, Canis lupus familiaris, Enterococcus faecalis, Lactuca sativa]; 2-oxosuccinamate + H2O -> 2-oxosuccinate + NH3 (alpha-ketosuccinamate) [Rattus norvegicus]; 2-oxosuccinamate + H2O -> 2-oxosuccinate + NH3 (open-chain form) [Rattus norvegicus]; ethyl glutarate + methylamine -> ? (methylamide formation) [Rattus norvegicus]; ethyl succinate + methylamine -> ? (methylamide formation) [Rattus norvegicus]; gamma-ethyl 2-oxoglutarate + methylamine -> ? (methylamide formation) [Rattus norvegicus]; gamma-ethyl 2-oxoglutarate + methylamine -> ? (gamma-ethyl alpha-ketoglutarate) [Rattus norvegicus]; gamma-methyl 2-oxoglutarate + methylamine -> ? (methylamide formation) [Rattus norvegicus]; glutaramate + H2O -> glutarate + NH3 [Rattus norvegicus]; glutaramate + hydroxylamine -> glutaryl hydroxamate + NH3 (hydroxaminolysis) [Rattus norvegicus]; methyl glutarate + methylamine -> ? (methylamide formation) [Rattus norvegicus]; methyl succinate + methylamine -> ? (methylamide formation) [Rattus norvegicus]; no hydrolysis of asparagine and glutamine [Rattus norvegicus]; catalyzes methylamide formation [Rattus norvegicus]; catalyzes hydroxaminolysis and transamidation reactions with esters and amides [Rattus norvegicus]; N-methyl-2-oxoglutaramate + H2O -> 2-oxoglutarate + methylamine (at a slow rate) [Rattus norvegicus]; N-methyl-2-oxoglutaramate + H2O -> 2-oxoglutarate + methylamine (N-methyl-alpha-ketoglutaramate) [Rattus norvegicus]; succinamate + H2O -> succinic acid + NH3 [Rattus norvegicus]; succinamate + hydroxylamine <=> succinyl hydroxamate + NH3 (hydroxaminolysis) [Rattus norvegicus]; succinyl hydroxamate + H2O <=> succinate + hydroxylamine [Rattus norvegicus]
Localisation: cytoplasm [Homo sapiens]; cytoplasm (most of omega-amidase activity is present in cytoplasm) [Rattus norvegicus]; mitochondrion [Rattus norvegicus]
Source tissue: brain [Mus musculus, Homo sapiens, Rattus norvegicus]; cerebrospinal fluid [Homo sapiens]; heart [Rattus norvegicus]; kidney [Homo sapiens, Rattus norvegicus, Canis lupus familiaris]; leaf [Spinacia oleracea, Lactuca sativa]; liver [Mus musculus, Rattus norvegicus]; omega-amidase is widespread, detected in various rat organs [Rattus norvegicus]; muscle (cardiac muscle and skeletal muscle) [Rattus norvegicus]; Novikoff hepatoma cell [Rattus norvegicus]; pancreas [Rattus norvegicus]; spleen [Rattus norvegicus]; testis [Rattus norvegicus]
Subunits: dimer (liver, 2 * 27000-28000, two subunits may be nonidentical, high-speed sedimentation equilibrium in the presence of 7 M guanidine hydrochloride or 7 M urea containing 0.1 M 2-mercaptoethanol) [Rattus norvegicus]
Molecular weight: 58000 Da (liver, high-speed sedimentation equilibrium and amino-acid analysis) [Rattus norvegicus]
pH optimum: 6.5-9.5 (broad pH-optimum, hydrolysis of alpha-ketosuccinamate) [Rattus norvegicus]; 9 (hydrolysis of alpha-ketoglutaramate, sharp maximum) [Rattus norvegicus]
Purification: liver, cytoplasm [Rattus norvegicus]

Cooper, A.J.L.; Cross, M. The glutamine transaminase-omega-amidase system in rat and human brain (1977), J. Neurochem., 28, 771-778.
Organisms: Homo sapiens, Rattus norvegicus
Protein: human [Homo sapiens]; male Sprague-Dawley rat [Rattus norvegicus]
Natural substrates and products: 2-oxoglutaramate + H2O -> 2-oxoglutarate + NH3 (alpha-ketoglutaramate) [Homo sapiens, Rattus norvegicus]; enzyme of glutamine-transaminase-omega-amidase pathway, role in degradation of glutamine [Homo sapiens, Rattus norvegicus]; pathway for brain glutamine metabolism involves glutamine transaminase-omega-maidase pathway, L-glutamine: 2-oxo-acid amino-transferase, EC 2.6.1.15 and omega-amidodicarboxylate amidohydrolase, EC 3.5.1.3 [Homo sapiens, Rattus norvegicus]
Localisation: cytoplasm [Homo sapiens]; cytoplasm (75% of omega-amidase is present in cytoplasm, only 25% of omega-amidase activity is associated with mitochondrial fraction) [Rattus norvegicus]; cytoplasm (most of omega-amidase activity is present in cytoplasm) [Rattus norvegicus]; microsome (little activity) [Rattus norvegicus]; mitochondrion (75% of omega-amidase is present in cytoplasm, only 25% of omega-amidase activity is associated with mitochondrial fraction) [Rattus norvegicus]; distribution [Homo sapiens, Rattus norvegicus]; subcellular localization [Homo sapiens, Rattus norvegicus]
Source tissue: brain (regional activities in brain) [Homo sapiens, Rattus norvegicus]; brain (widespread in brain) [Homo sapiens, Rattus norvegicus]; caudate nucleus [Homo sapiens]; caudate putamen [Homo sapiens]; cerebellum [Homo sapiens]; choroid plexus [Rattus norvegicus]; frontal lobe [Homo sapiens]; parietal cortex [Homo sapiens]; thalamus [Homo sapiens]
pH optimum: 8.5 (assay at) [Homo sapiens, Rattus norvegicus]
Temperature optimum: 37 °C (assay at) [Homo sapiens, Rattus norvegicus]

Krasnikov, B.F.; Nostramo, R.; Pinto, J.T.; Cooper, A.J. Assay and purification of omega-amidase/Nit2, a ubiquitously expressed putative tumor suppressor, that catalyzes the deamidation of the alpha-keto acid analogues of glutamine and asparagine (2009), Anal. Biochem., 391, 144-150.
Organisms: Rattus norvegicus
Substrates and products: 2-oxoglutaramate + H2O -> 2-oxoglutarate + NH3 (enzyme activity measured in a 96-well plate format); 2-oxosuccinamate + H2O -> oxaloacetate + NH3 (enzyme activity measured in a 96-well plate format)
Specific activity: 126 µmol/min/mg (2-oxoglutaramate as substrate, pH 8.5, 37°C); 570 µmol/min/mg (2-oxosuccinamate as substrate, pH 8.5, 37°C)
Localisation: cytosol
Source tissue: liver
Molecular weight: 31000 Da (SDS-PAGE)
pH optimum: 8.5 (assay at)
Temperature optimum: 37 °C (assay at)
Purification: ammonium sulfate precipitation, dialysis, DE-52 chromatography, hydroxylapatite chromatography, purified 3600fold, 15.1% recovery
Application: biotechnology (development of a method to synthesize 2-oxoglutaramate which is not commercially available and development of an enzyme assay method to measure the hydrolysis of 2-oxoglutaramate and 2-oxosuccinamate in a 96-well plate format)
Names used: omega-amidase/Nit2 (omega-amidase has been shown to be identical to Nit2, a putative tumor suppressor protein)

Jaisson, S.; Veiga-da-Cunha, M.; Van Schaftingen, E. Molecular identification of omega-amidase, the enzyme that is functionally coupled with glutamine transaminases, as the putative tumor suppressor Nit2 (2009), Biochimie, 91, 1066-1071.
Organisms: Mus musculus
Protein: bioinformatic approaches are used to exploit bacterial operons to identify a putative omega-amidase by confirming this identification through characterization of the candidate protein
Substrates and products: 2-oxoglutaramate + H2O -> 2-oxoglutarate + NH3 (tested at pH 7.2 and pH 8.5); 2-oxosuccinamate + H2O -> oxaloacetate + NH3 (tested at pH 7.2 and pH 8.5); gamma-monomethyl-2-oxoglutaramate + H2O -> gamma-monomethyl-2-oxoglutarate + NH3 (tested at pH 7.2 and pH 8.5); glutaramate + H2O -> glutarate + NH3 (tested at pH 7.2 and pH 8.5); L-glutamine and L-asparagine are no substrates at pH 7.2 and pH 8.5; succinamate + H2O -> succinate + NH3 (tested at pH 7.2 and pH 8.5)
KM: 0.003 mM for 2-oxosuccinamate (pH 7.2, 30°C); 0.012 mM for gamma-monomethyl-2-oxoglutaramate (pH 7.2, 30°C); 0.017 mM for 2-oxosuccinamate (pH 8.5, 30°C); 0.14 mM for succinamate (pH 8.5, 30°C); 0.195 mM for 2-Oxoglutaramate (pH 8.5, 30°C); 0.23 mM for succinamate (pH 7.2, 30°C); 1.27 mM for Glutaramate (pH 8.5, 30°C); 1.48 mM for Glutaramate (pH 7.2, 30°C)
kcat: 0.87 s-1 for 2-oxosuccinamate (pH 8.5, 30°C); 1.15 s-1 for 2-oxosuccinamate (pH 7.2, 30°C); 2 s-1 for succinamate (pH 7.2, 30°C); 2.8 s-1 for succinamate (pH 8.5, 30°C); 4.1 s-1 for Glutaramate (pH 7.2, 30°C); 8.8 s-1 for Glutaramate (pH 8.5, 30°C); 17.5 s-1 for 2-Oxoglutaramate (pH 8.5, 30°C); 134.5 s-1 for gamma-monomethyl-2-oxoglutaramate (pH 7.2, 30°C)
kcat/KM: 2.8 mM-1 s-1 for Glutaramate (pH 7.2, 30°C); 6.9 mM-1 s-1 for Glutaramate (pH 8.5, 30°C); 8.7 mM-1 s-1 for succinamate (pH 7.2, 30°C); 20 mM-1 s-1 for succinamate (pH 8.5, 30°C); 51.2 mM-1 s-1 for 2-oxosuccinamate (pH 8.5, 30°C); 89.7 mM-1 s-1 for 2-Oxoglutaramate (pH 8.5, 30°C); 385 mM-1 s-1 for 2-oxosuccinamate (pH 7.2, 30°C); 11200 mM-1 s-1 for gamma-monomethyl-2-oxoglutaramate (pH 7.2, 30°C)
Source tissue: liver
pH optimum: 7.2 (very low activity on 2-oxoglutaramte as substrate compared to assay at pH 8.5, presumably because Nit2 only acts on the linear forms of this substrate. The generation of the linear form from the predominant, cyclic form is pH-dependent, being much fatsre at pH 8.5 than at pH 7.2); 8.5 (assay at)
Temperature optimum: 30 °C (assay at)
Cloning: expressed as a fusion ptotein with an N-terminal polyHis tag in Escherichia coli and purified to homogeneity on a HisTrap column
Purification: recombinant protein, purified to homogeneity on a HisTrap column

Krasnikov, B.F.; Chien, C.H.; Nostramo, R.; Pinto, J.T.; Nieves, E.; Callaway, M.; Sun, J.; Huebner, K.; Cooper, A.J. Identification of the putative tumor suppressor Nit2 as omega-amidase, an enzyme metabolically linked to glutamine and asparagine transamination (2009), Biochimie, 91, 1072-1080.
Organisms: Homo sapiens, Rattus norvegicus
Natural substrates and products: 2-oxoglutaramate + H2O -> 2-oxoglutarate + NH3 (the in vivo substrates are generated by transamination of glutamine and asparagine, respectively) [Homo sapiens, Rattus norvegicus]; 2-oxosuccinamate + H2O -> oxaloacetate + NH3 (the in vivo substrates are generated by transamination of glutamine and asparagine, respectively) [Homo sapiens, Rattus norvegicus]
KM: 0.0054 mM for 2-Oxoglutaramate (37°C, pH 8.5, vmax: 20.6 micromol/mg*min) [Rattus norvegicus]; 3 mM for 2-Oxoglutaramate (apparent Km, 37°C, pH 8.5, vmax: 5.9 micromol/mg*min) [Homo sapiens]; 9 mM for 2-Oxoglutaramate (Km (open chain form), 37°C, pH 8.5, vmax: 5.9 micromol/mg*min) [Homo sapiens]
Function: physiological function (omega-amidase plays an important role in removing potentially toxic intermediates by converting 2-oxoglutaramate and 2-oxosuccinamate to biologically useful 2-oxoglutarate and oxaloacetate, respectively. It is also important in nitrogen and sulfur metabolism) [Rattus norvegicus]
Source tissue: HeLa cell [Homo sapiens]; liver [Homo sapiens, Rattus norvegicus]
Subunits: dimer (1 * 30000 + 1 * 27000, or 2 * 30000, not distinguishable, SDS-PAGE, the 27000 Da subunit is a glutathione S-transferase subunit, the 30000 Da the catalytic subunit of omega-amidase) [Rattus norvegicus]; dimer (1 * 31000 + 1 * 26000, or 2 * 31000, not distinguishable, calculated from sequence, the 26000 Da subunit is a glutathione S-transferase subunit, the 31000 Da the catalytic subunit of omega-amidase) [Rattus norvegicus]; homodimer (2 * 30000, SDS-PAGE, there is no glutathione S-transferase isoform like determined for the Nit2 enzyme in rat) [Homo sapiens]
Molecular weight: 26000 Da (1 * 31000 + 1 * 26000, or 2 * 31000, not distinguishable, calculated from sequence, the 26000 Da subunit is a glutathione S-transferase subunit, the 31000 Da the catalytic subunit of omega-amidase) [Rattus norvegicus]; 27000 Da (1 * 30000 + 1 * 27000, or 2 * 30000, not distinguishable, SDS-PAGE, the 27000 Da subunit is a glutathione S-transferase subunit, the 30000 Da the catalytic subunit of omega-amidase) [Rattus norvegicus]; 30000 Da (1 * 30000 + 1 * 27000, or 2 * 30000, not distinguishable, SDS-PAGE, the 27000 Da subunit is a glutathione S-transferase subunit, the 30000 Da the catalytic subunit of omega-amidase) [Rattus norvegicus]; 30000 Da (2 * 30000, SDS-PAGE, there is no glutathione S-transferase isoform like determined for the Nit2 enzyme in rat) [Homo sapiens]; 31000 Da (1 * 31000 + 1 * 26000, or 2 * 31000, not distinguishable, calculated from sequence, the 26000 Da subunit is a glutathione S-transferase subunit, the 31000 Da the catalytic subunit of omega-amidase) [Rattus norvegicus]; 58000 Da (SDS-PAGE) [Rattus norvegicus]; 60000 Da (gel filtration on Sephadex G-200) [Rattus norvegicus]; 62000 Da (gel filtration) [Homo sapiens]
pH optimum: 8.5 (assay at) [Homo sapiens, Rattus norvegicus]
Temperature optimum: 37 °C (assay at) [Homo sapiens, Rattus norvegicus]
Cloning: Nit2-amplified DNA is obtained by PCR of Nit2 cDNA clnoed from human liver cDNA [Homo sapiens]
Purification: from rat liver [Rattus norvegicus]
Names used: NIT2 (a tumor suppressor protein) [Homo sapiens, Rattus norvegicus]; Nit2/omega-amidase [Homo sapiens, Rattus norvegicus]; nitrilase-like protein 2 [Homo sapiens, Rattus norvegicus]

Cobzaru, C.; Ganas, P.; Mihasan, M.; Schleberger, P.; Brandsch, R. Homologous gene clusters of nicotine catabolism, including a new omega-amidase for alpha-ketoglutaramate, in species of three genera of Gram-positive bacteria (2011), Res. Microbiol., 162, 285-291.
Organisms: Nocardioides sp., Nocardioides sp. JS614 / ATCC BAA-499, Rhodococcus opacus, Paenarthrobacter nicotinovorans
Protein: gene nit [Paenarthrobacter nicotinovorans]
Natural substrates and products: 2-oxoglutaramate + H2O -> 2-oxoglutarate + NH3 [Rhodococcus opacus, Nocardioides sp., Paenarthrobacter nicotinovorans, Nocardioides sp. JS614 / ATCC BAA-499]
Substrates and products: 2-oxoglutaramate + H2O -> 2-oxoglutarate + NH3 (the conserved Cys-Glu-Lys triad is involved in catalysis) [Paenarthrobacter nicotinovorans]
Function: metabolism (the omega-amidase is involved in the nicotine catabolism, and encoded in organized clusters of homologous genes for nicotine catabolism. The omega-amidase, together with glutamate dehydrogenase, may form a physiologically relevant enzyme couple, leading to transformation of metabolically inert alpha-oxoglutaramate derived from trihydroxypyridine into glutamate, a central compound of nitrogen metabolism) [Rhodococcus opacus, Nocardioides sp., Paenarthrobacter nicotinovorans]; physiological function (the omega-amidase, together with glutamate dehydrogenase, may form a physiologically relevant enzyme couple, leading to transformation of metabolically inert alpha-oxoglutaramate derived from trihydroxypyridine into glutamate, a central compound of nitrogen metabolism) [Rhodococcus opacus, Nocardioides sp., Paenarthrobacter nicotinovorans]
pH optimum: 7.1 (assay at) [Rhodococcus opacus, Nocardioides sp., Paenarthrobacter nicotinovorans]
Temperature optimum: 30 °C (assay at) [Rhodococcus opacus, Nocardioides sp., Paenarthrobacter nicotinovorans]
Cloning: gene nit, the gene is encoded in the nic-gene cluster located on plasmid pAO1 and flanked by mobile elements [Paenarthrobacter nicotinovorans]; the gene is encoded in the nic-gene cluster on the chromosome [Rhodococcus opacus]

Zhang, Q.; Marsolais, F. Identification and characterization of omega-amidase as an enzyme metabolically linked to asparagine transamination in Arabidopsis (2014), Phytochemistry, 99, 36-43.
Organisms: Arabidopsis thaliana, Arabidopsis thaliana Col
Protein: NLP3 (Q8RUF8) (gene At5g12040) [Arabidopsis thaliana, Arabidopsis thaliana Col]
Natural substrates and products: 2-oxosuccinamate + H2O -> oxaloacetate + NH3 (the product of asparagine transamination, 2-oxosuccinamate, can be hydrolyzed by the enzyme omega-amidase to form oxaloacetate and ammonia) [Arabidopsis thaliana, Arabidopsis thaliana Col]
Substrates and products: 2-hydroxysuccinamate + H2O -> malate + NH3 [Arabidopsis thaliana, Arabidopsis thaliana Col]; 2-oxoglutaramate + H2O -> 2-oxoglutarate + NH3 (the product of glutamine transamination, 2-oxoglutaramate, can be hydrolyzed by the enzyme omega-amidase to form and ammonia) [Arabidopsis thaliana, Arabidopsis thaliana Col]; 2-oxosuccinamate + H2O -> oxaloacetate + NH3 [Arabidopsis thaliana, Arabidopsis thaliana Col]; the recombinant omega-amidase is equally active with 2-oxosuccinamate, 2-oxoglutaramate and 2-hydroxysuccinamate [Arabidopsis thaliana, Arabidopsis thaliana Col]
KM: 4.43 mM for 2-Oxoglutaramate (pH 8.5, 30°C, recombinant His-tagged enzyme) [Arabidopsis thaliana]; 5.58 mM for 2-hydroxysuccinamate (pH 8.5, 30°C, recombinant His-tagged enzyme) [Arabidopsis thaliana]; 6.13 mM for 2-oxosuccinamate (pH 8.5, 30°C, recombinant His-tagged enzyme) [Arabidopsis thaliana]
Function: metabolism (omega-amidase is involved in the metabolism of asparagine, and probably is also closely coupled with glutamine transamination in the methionine salvage cycle) [Arabidopsis thaliana]
Localisation: chloroplast (the enzyme contains a chloroplast transit peptide of 60 residues at the N-terminus) [Arabidopsis thaliana]; second methionine residue in the deduced amino acid sequence, Met63, is located two residues C-terminal to the predicted cleavage site of the chloroplast transit peptide, N-terminal to Ser61. Alternative translation initiation from the corresponding downstream start codon can produce a cytosolic isoform, lacking the chloroplast transit peptide [Arabidopsis thaliana]
Source tissue: leaf [Arabidopsis thaliana]
Subunits: x * 40300, about, sequence calculation, x * 34000, recombinant His-tagged enzyme without transit peptide, SDS-PAGe [Arabidopsis thaliana]
Molecular weight: 34000 Da (x * 40300, about, sequence calculation, x * 34000, recombinant His-tagged enzyme without transit peptide, SDS-PAGe) [Arabidopsis thaliana]; 40300 Da (x * 40300, about, sequence calculation, x * 34000, recombinant His-tagged enzyme without transit peptide, SDS-PAGe) [Arabidopsis thaliana]
pH optimum: 8.5 (assay at) [Arabidopsis thaliana]
Cloning: gene At5g12040, DNA and amino acid sequence determination and analysis, expression of N-terminally His-tagged recombinant enzyme lacking the chloroplast transit peptide, commencing at Met63, in Escherichia coli [Arabidopsis thaliana]
Purification: recombinant N-terminally His-tagged enzyme lacking the chloroplast transit peptide from Escherichia coli by nickel affinity chromatography and desalting gel filtration [Arabidopsis thaliana]

Hariharan, V.A.; Denton, T.T.; Paraszcszak, S.; McEvoy, K.; Jeitner, T.M.; Krasnikov, B.F.; Cooper, A.J. The enzymology of 2-hydroxyglutarate, 2-hydroxyglutaramate and 2-hydroxysuccinamate and their relationship to oncometabolites (2017), Biology, 6, E24 .
Organisms: Homo sapiens
Protein: NIT2 (Q9NQR4)
Substrates and products: 2-oxoglutaramate + H2O -> 2-oxoglutarate + NH3; 2-oxosuccinamate + H2O -> oxaloacetate + NH3; L-2-hydroxyglutaramate + H2O -> L-2-hydroxyglutarate + NH3; L-2-hydroxysuccinamate + H2O -> L-malate + NH3
Specific activity: 0.51 µmol/min/mg (substrate: L-2-hydroxysuccinamate, pH 7.4, 37°C); 1.4 µmol/min/mg (substrate: L-2-hydroxyglutaramate, pH 7.4, 37°C); 3 µmol/min/mg (substrate: 2-oxoglutaramate, pH 7.4, 37°C); 3.4 µmol/min/mg (substrate: succinamate, pH 7.4, 37°C)
Function: metabolism (the enzyme may be regarded as a repair enzyme for salvaging L-2-hydroxysuccinamate (as L-malate), and, working in conjunction with L-2-hydroxyglutarate dehydrogenase, for salvaging L-2-hydroxyglutaramate (as 2-oxoglutarate))
pH optimum: 8 (assay at)
Temperature optimum: 37 °C (assay at)
Names used: NIT2; nitrilase-like protein 2; omega-amidase; omega-amidodicarboxylate amidohydrolase

Ellens, K.; Richardson, L.; Frelin, O.; Collins, J.; Ribeiro, C.; Hsieh, Y.; Mullen, R.; Hanson, A. Evidence that glutamine transaminase and omega-amidase potentially act in tandem to close the methionine salvage cycle in bacteria and plants (2015), Phytochemistry, 113, 160-169 .
Organisms: Solanum lycopersicum, Zea mays
Protein: B8A0E5, B8A2V8 [Zea mays]
Natural substrates and products: 2-oxoglutaramate + H2O -> 2-oxoglutarate + NH3 (glutamine transaminase and omega-amidase potentially act in tandem to close the methionine salvage cycle in bacteria and plants) [Solanum lycopersicum, Zea mays]
Substrates and products: 2-oxoglutaramate + H2O -> 2-oxoglutarate + NH3 [Solanum lycopersicum, Zea mays]; 2-oxosuccinamate + H2O -> oxaloacetate + NH3 [Solanum lycopersicum, Zea mays]; succinamate + H2O -> succinate + NH3 [Solanum lycopersicum, Zea mays]
KM: 5.31 mM for 2-Oxoglutaramate (pH 8.5, 37°C) [Zea mays]; 6.42 mM for 2-Oxoglutaramate (pH 8.5, 37°C) [Zea mays]; 6.49 mM for 2-Oxoglutaramate (pH 8.5, 37°C) [Solanum lycopersicum]
kcat: 50.8 s-1 for 2-Oxoglutaramate (pH 8.5, 37°C) [Zea mays]; 63.1 s-1 for 2-Oxoglutaramate (pH 8.5, 37°C) [Zea mays]; 72.7 s-1 for 2-Oxoglutaramate (pH 8.5, 37°C) [Solanum lycopersicum]
kcat/KM: 9.87 mM-1 s-1 for 2-Oxoglutaramate (pH 8.5, 37°C) [Zea mays]; 9.98 mM-1 s-1 for 2-Oxoglutaramate (pH 8.5, 37°C) [Zea mays]; 11.32 mM-1 s-1 for 2-Oxoglutaramate (pH 8.5, 37°C) [Solanum lycopersicum]
Function: metabolism (glutamine transaminase and omega-amidase potentially act in tandem to close the methionine salvage cycle in bacteria and plants) [Solanum lycopersicum, Zea mays]
Localisation: chloroplast [Zea mays]
Names used: omega-amidase [Solanum lycopersicum, Zea mays]